A KEGG ortholog group

## Pathways
Two-component system (map02020)

Name of this ortholog: potassium-transporting ATPase KdpF subunit
KEGG ortholog K01545
Symbol: kdpF

## Genes in model organisms
Escherichia coli K-12 MG1655: kdpF
Pseudomonas aeruginosa PAO1: kdpF

## Cross-references
TC: 3.A.3.7

## References
Siebers A and Altendorf K. Characterization of the phosphorylated intermediate of the K+-translocating Kdp-ATPase from Escherichia coli. J Biol Chem 264:5831-8 (1989) PMID:2522440
